Organism: Homo sapiens

Regulation collected from pathway and interaction resources:
- FOXP3 (Forkhead box protein P3) regulates transcription of [this gene product] [HTRIdb; PMID 20554955]
- Binding partners, no direction known: EMC2 [HINT, IntAct; PMID 22119785, 26496610, 32439656, 33236988, 33961781, 35271311, 37196677, 37199759, 38517390]; EMC6 [HINT, HuRI, IntAct; PMID 22119785, 32439656, 32459176, 33236988, 33961781, 37196677, 37199759, 38517390, 32296183]; MFSD5 [HuRI, IntAct; PMID 32296183]; NDUFA3 [HINT, HuRI, IntAct; PMID 35271311, 32296183]

Intercellular roles and location: intracellular, plasma membrane transmembrane, transmembrane, transmembrane predicted

Target: MMGT1
Identifier: Q8N4V1
Protein name: ER membrane protein complex subunit 5